Reaction: fluoride (MNXM1092965) + 5-Fluoro-1,5-anhydro-D-fructose (MNXM164340) = 5-Fluoro-alpha-D-glucopyranosyl fluoride (MNXM166540)
Not balanced or not checked.

The same reaction in each source database:
- SABIO-RK: 5-Fluoro-alpha-D-glucopyranosyl fluoride = F- + 5-Fluoro-1,5-anhydro-D-fructose

Names: exo-(1->4)-alpha-D-glucan lyase
EC numbers: 4.2.2.13 (exo-(1->4)-alpha-D-glucan lyase)
Source identifiers: SABIO-RK 7915
MetaNetX MNXR133544
